Regulatory T (Treg) cells modulate CD8 T‐cell exhaustion, but the programmed cell death protein 1 (PD‐1) pathway determines viral control
CD8 T‐cell regulation by T regulatory cells and the programmed cell death protein 1 pathway. Pablo Penaloza‐MacMaster. Immunology. 2017 Jun;151(2):146-153. PMC5418463, Figure 1

Regulatory T (Treg) cells modulate CD8 T‐cell exhaustion, but the programmed cell death protein 1 (PD‐1) pathway determines viral control. (a) During chronic lymphocytic choriomeningitis virus (LCMV) infection, Treg cells prevent the activation of conventional CD4 T cells and dendritic cells (DCs), resulting in immune exhaustion by lack of co‐stimulatory signals. (b) Following Treg cell depletion, conventional CD4 T cells and DCs are re‐activated, inducing the rescue of exhausted LCMV‐specific CD8 T cells. However, Treg cell depletion also results in inflammation and increased systemic interferon levels. This is associated with PD‐L1 up‐regulation on infected cells. High PD‐L1 levels on infected target cells act as a potent ‘shield’ that prevents elimination by the rescued CD8 T‐cell response. (c) PD‐L1 blockade after Treg cell depletion allows the rescued CD8 T‐cell response to eliminate virally infected cells.

Text mining of the figure suggests these Homo sapiens genes: CD4, CD28, TNF
